Reaction: IMP (MNXM1101868) = 3 5 Cyclic IMP (MNXM91928) + H2O (WATER)
Not balanced or not checked.
Compounds:
- IMP (MNXM1101868; chebi:58053), C10H11N4O8P, charge -2, SMILES O=C1NC=NC2=C1N=CN2[C@@H]1O[C@H](COP(=O)([O-])[O-])[C@@H](O)[C@H]1O
- 3 5 Cyclic IMP (MNXM91928; biggM:35cimp)
- H2O (WATER; mnx:WATER), H2O, charge 0, SMILES [H]O[H]

The same reaction in each source database:
- BiGG: H+ + IMP C10H11N4O8P = H2O H2O + 3  5  Cyclic IMP C10H10N4O7P

Names: 3 5 cyclic nucleotide phosphodiesterase

Source identifiers: BiGG PDE3
MetaNetX MNXR102423
